Regulon: AphB regulon
Species: Vibrio cholerae O395
Database: CollecTF
Regulator gene: Q9KT56

Activated targets (1):
- VC0395_A0351: site TGCAAAATTAGATTGCA at NC_009457.1:379499-379515, Beta-gal reporter assay, DNAse footprinting, EMSA [PMID:11489126 ], PMID 11489126; site TGCAAAATTAGATTGCA at NC_009457.1:379499-379515, EMSA [PMID:15225309 ], PMID 15225309; site TGCAAAATTAGATTGCA at NC_009457.1:379499-379515, Beta-gal reporter assay, DNAse footprinting, EMSA, Site directed mutagenesis, PMID 11972789

Repressed targets (1):
- VC0395_A0567: site TGCAACATAATGTGTCA at NC_009457.1:610687-610703, Beta-gal reporter assay, DNAse footprinting, EMSA, Site directed mutagenesis, PMID 11972789
